Pde11a: innate immunity interactions
Curated in InnateDB. Organism: Mus musculus.

Stat4 interacts with Pde11a (transcriptional regulation; Pde11a dna). chromatin immunoprecipitation array, CD4-positive helper T cell, PMID 19710469